Compound: Cobalt ion
KEGG compound C00175
Also called: Cobalt(2+); Co2+; Co(II)

Properties:
  Formula: Co
  Exact mass: 58.9332
  Mol weight: 58.93

Reactions:
  Hydrogenobyrinate a,c diamide + Cobalt ion + ATP + H2O <=> Cob(II)yrinate a,c diamide + Orthophosphate + ADP + H+ (R05227, EC 6.6.1.2)
  Sirohydrochlorin + Cobalt ion <=> Cobalt-sirohydrochlorin + 2 H+ (R05807, EC 4.99.1.3)

Pathways:
  ABC transporters (map02010)

Cross-references:
  CAS: 22541-53-3
  PubChem: 3475
  ChEBI: 27638 48828
  PDB-CCD: CO[PDBj]
  J-GLOBAL: J2.510.576A J33.613K
